Decreased, sodium conductance 2
Key event 1176, AOP-Wiki

Level of organisation: Cellular
Component: process transport (GO:0006810), object sodium(1+) (CHEBI:29101), action decreased
Upstream events: Inhibition, sodium channel
Downstream events: Decreased, GABA release

Part of:
- Sodium channel (Nav1.1) inhibition leading to population decline (AOP 197, as key event)